# Fumarate reductase subunit D (frdD, b4151, UniProt P0A8Q3); also called Fumarate reductase 13 kDa hydrophobic protein

Organism: Escherichia coli K-12 MG1655
Location: Cell inner membrane; Multi-pass membrane protein
General function: Involved in fumarate metabolic process
Specific function: Seems to be involved in the anchoring of the catalytic components of the fumarate reductase complex to the cytoplasmic membrane

## Reactions
Succinic acid + Acceptor <=> Fumaric acid + Reduced acceptor
Fumaric acid + 2 Hydrogen ion + a menaquinol => Succinic acid + a menaquinone
Fumaric acid + Menaquinol 8 => Menaquinone 8 + Succinic acid

## Metabolites
2-Demethylmenaquinol 8; 2-Demethylmenaquinone 8; FAD; FADH2; Fumaric acid; Hydrogen ion; Hydroquinone; Menaquinol 8; Quinone; Succinic acid

## Gene Ontology
Component: cell part; membrane
Process: carboxylic acid metabolic process; cellular metabolic process; dicarboxylic acid metabolic process; fumarate metabolic process; metabolic process; organic acid metabolic process; oxoacid metabolic process

## References
PMID 9278503, PMID 7610040, PMID 15919996, PMID 7041115, PMID 16738553, PMID 10373108, PMID 11850430, PMID 2999070, PMID 6369321, PMID 10535936